Proadifen
Gallus gallus, Comparative Toxicogenomics Database, MeSH D011335

Interactions in context:
- Proadifen promotes the reaction [ferric nitrilotriacetate promotes the reaction [Glutethimide results in increased expression of ALAS1 protein]] (PMID 2759551)
- Proadifen inhibits the reaction [ferric nitrilotriacetate promotes the reaction [Glutethimide results in increased expression of HMOX1 protein]] (PMID 2759551)

Effects on cell and tissue processes:
- Proadifen promotes the reaction [ferric nitrilotriacetate inhibits the reaction [Glutethimide results in increased oxidative demethylation]], in Hepatocytes, Cells, Cultured (PMID 2759551)
- Proadifen promotes the reaction [ferric nitrilotriacetate inhibits the reaction [[Glutethimide results in increased oxidative demethylation] which results in increased chemical synthesis of Formaldehyde]], in Hepatocytes, Cells, Cultured (PMID 2759551)
- Proadifen results in decreased oxidative demethylation, in Hepatocytes, Cells, Cultured (PMID 2759551)
- [Proadifen results in decreased oxidative demethylation] which results in decreased chemical synthesis of Formaldehyde, in Hepatocytes, Cells, Cultured (PMID 2759551)
- [Proadifen co-treated with ferric nitrilotriacetate co-treated with Glutethimide] results in increased porphyrin-containing compound biosynthetic process, in Hepatocytes, Cells, Cultured (PMID 2759551)
- [[Proadifen co-treated with ferric nitrilotriacetate co-treated with Glutethimide] results in increased porphyrin-containing compound biosynthetic process] which results in increased abundance of Protoporphyrins, in Hepatocytes, Cells, Cultured (PMID 2759551)
- Proadifen inhibits the reaction [ferric nitrilotriacetate promotes the reaction [Glutethimide results in increased porphyrin-containing compound biosynthetic process]], in Hepatocytes, Cells, Cultured (PMID 2759551)
- Proadifen inhibits the reaction [ferric nitrilotriacetate promotes the reaction [[Glutethimide results in increased porphyrin-containing compound biosynthetic process] which results in increased abundance of Coproporphyrins]], in Hepatocytes, Cells, Cultured (PMID 2759551)
- Proadifen inhibits the reaction [ferric nitrilotriacetate promotes the reaction [[Glutethimide results in increased porphyrin-containing compound biosynthetic process] which results in increased abundance of Uroporphyrins]], in Hepatocytes, Cells, Cultured (PMID 2759551)
